Pathway figure: Reconstruction of the Gene Regulatory Network Involved in the Sonic Hedgehog Pathway with a Potential Role in Early Development of the Mouse Brain
Paper: Reconstruction of the Gene Regulatory Network Involved in the Sonic Hedgehog Pathway with a Potential Role in Early Development of the Mouse Brain. Jinhua Liu, et al. PLoS Comput Biol. 2014 Oct;10(10):e1003884. PMC4191885, F5
Automatic matches of the figure's words to Homo sapiens gene names (unchecked): SHH, GATA3, GLI1, GLI2, FOXA2
Automatic matches of the figure's words to Mus musculus gene names (unchecked): Shh, Gata3, Gli1, Gli2, Foxa2

Caption: Shh+Ptch1− and Shh−Ptch1+ domains are colored by light red and light blue respectively. Broken line with triangular arrow indicates the diffusion of Shh. Solid line with triangular arrows represent up-regulation while circular arrows represent down-regulation. Two pathways of GLI regulating Gata3 may exist: direct regulation of Gata3 by Gli1/2 (pathway 1)was based on promoter analysis and indirect regulation of Gata3 by GLI through Nkx2.2 as proposed by Craven et al. .
